A KEGG ortholog group

The ortholog described above: antitoxin
KEGG ortholog K21497
Symbol: BC_0921
